Candidate Homo sapiens genes, from OCR of the figure and alias matching: RPS6KB1, AKT1, BAD, PPP2CA, PIK3R1, PDPK1, AKT2, MAPK3, MTOR, PRKCA, EIF4EBP1, AKT1S1, PRKAB1, PRKAA1, TSC2, EIF4G1, EIF4E

Caption: The response in mTOR pathway and amino acid regualtion following SLC38A10 knockout. Complete transcriptomic data and changed gene list subjected to IPA software analysis. (A) Regulation in the mTOR pathway in response to SLC38A10 knockout in Basal condition, blue symbols indicate down regulation and red symbols up regulation. (B) Heatmap describing changes in transcript levels from the mTOR pathway during Basal, Starved and Refed conditions. (C) Heatmap describing changes in transcript levels from the p70S6 pathway during Basal, Starved and Refed conditions. (D) Regulation in the mTOR pathway in response to SLC38A10 knockout in Starved condition, blue symbols indicate down regulation and red symbols up regulation. (E) Regulation in the mTOR pathway in response to SLC38A10 knockout in Refed condition, blue symbols indicate down regulation and red symbols up regulation. (F) Neurological diseases predicted by Path Designer, in response to SLC38A10 knockout.
Paper: SLC38A10 Regulate Glutamate Homeostasis and Modulate the AKT/TSC2/mTOR Pathway in Mouse Primary Cortex Cells. Rekha Tripathi, et al. Front Cell Dev Biol. 2022;10:854397. PMC9017388, F6
Pathway figure: SLC38A10 Regulate Glutamate Homeostasis and Modulate the AKT/TSC2/mTOR Pathway in Mouse Primary Cortex Cells
